A compound

[Properties]
* Formula: C11H15NO2
* Exact mass: 193.1103
* Mol weight: 193.24

This compound is (-)-Salsoline.
KEGG compound C09640

[Cross-references]
* CAS: 89-31-6
* PubChem: 11830
* ChEBI: 112
* KNApSAcK: C00001914 C00027481
* J-GLOBAL: J4.300A
